Pathway figure: sNASP Mutation Aggravates to the TLR4-Mediated Inflammation in SLE by TAK1 Pathway
Paper: sNASP Mutation Aggravates to the TLR4-Mediated Inflammation in SLE by TAK1 Pathway. Yatao Bao, et al. J Immunol Res. 2023;2023:4877700. PMC10533267, F7
Candidate Homo sapiens genes, from OCR of the figure and alias matching: TRAF3, TBK1, IRF3, TRAF6, TNF

Caption: Model of TLR4 signaling pathway regulated by sNASP. sNASP mutation promotes LPS-induced TLR4–TAK1 activation in peritoneal macrophages and has no influence on TLR4–TBK1, resulting in the activation of NF-κB and MAPK signaling pathways and the expression of proinflammatory cytokines.
